Proposed pathway of Ac2O decomposition. In the figure, the structural formula of the bidentate phosphine ligand DPPP is simplified and presented within the box
Acetic anhydride as a versatile carbon source in carbonylation reactions. Yanru Zhang, et al. Chem Sci. 2025 Oct 31;16(48). PMC12598618, F7

The proposed pathway of Ac2O decomposition. In the figure, the structural formula of the bidentate phosphine ligand DPPP is simplified and presented within the box
